PRR3: innate immunity interactions
Curated in InnateDB. Organism: Homo sapiens.

AES interacts with PRR3 (physical association). two hybrid, PMID 25416956